Pathway: urea degradation
Organism: Aspergillus fumigatus (strain ATCC MYA-4609 / CBS 101355 / FGSC A1100 / Af293) (Neosartorya fumigata)

Class: Nitrogen metabolism

Sub-pathway: CO(2) and NH(3) from urea (urease route)
Step 1 of 1: Urease, gene ure1, UniProt Q6A3P9, EC 3.5.1.5
  urea + 2 H2O + H(+) = hydrogencarbonate + 2 NH4(+) [RHEA:20557]
  Cofactors: Ni cation
